Target: C22orf39
Organism: Homo sapiens
Identifier: Q6P5X5
Protein name: Synaptic plasticity regulator PANTS

Regulation collected from pathway and interaction resources:
AR (Androgen receptor) regulates transcription of C22orf39 [HTRIdb; PMID 20610535]

Intercellular roles and location: intracellular, secreted